MNXR174545: Mg2+-ATPase

Reaction: H(+) [side 1] + ADP [side 1] + 1-(9Z)-octadecenoyl-2-(9Z,12Z)-octadecadienoyl-sn-glycero-3-phosphocholine [side 2] + phosphate [side 1] = ATP [side 1] + 1-(9Z)-octadecenoyl-2-(9Z,12Z)-octadecadienoyl-sn-glycero-3-phosphocholine [side 1] + H2O [side 1]
Mass and charge balanced. Transport between compartments.
Compounds:
- H(+) (MNXM1; mnx:PROTON), H, charge 1, SMILES [H+]
- ADP (MNXM40333; chebi:456216), C10H12N5O10P2, charge -3, SMILES NC1=NC=NC2=C1N=CN2[C@@H]1O[C@H](COP(=O)([O-])OP(=O)([O-])[O-])[C@@H](O)[C@H]1O
- 1-(9Z)-octadecenoyl-2-(9Z,12Z)-octadecadienoyl-sn-glycero-3-phosphocholine (MNXM7973; chebi:74670), C44H82NO8P, charge 0, SMILES CCCCC/C=C\C/C=C\CCCCCCCC(=O)O[C@H](COC(=O)CCCCCCC/C=C\CCCCCCCC)COP(=O)([O-])OCC[N+](C)(C)C
- phosphate (MNXM9; chebi:43474), HO4P, charge -2, SMILES [H]OP(=O)([O-])[O-]
- ATP (MNXM3; chebi:30616), C10H12N5O13P3, charge -4, SMILES NC1=NC=NC2=C1N=CN2[C@@H]1O[C@H](COP(=O)([O-])OP(=O)([O-])OP(=O)([O-])[O-])[C@@H](O)[C@H]1O
- H2O (WATER; mnx:WATER), H2O, charge 0, SMILES [H]O[H]
EC numbers: 3.6.3.1 (Transferred entry: 7.6.2.1)

The same reaction in each source database:
- ModelSEED rxn18218 (Mg2+-ATPase; 3.6.3.1-RXN.ce.metaexp.CPD-8091_CPD-8091; ATP phosphohydrolase (phospholipid-flipping); aminophospholipid-transporting ATPase; flippase; phospholipid-translocating ATPase): H2O [inside] + ATP [inside] + 1-(9Z-octadecenoyl)-2-(9Z,12Z-octadecadienoyl)-sn-glycero-3-phosphocholine [inside] = ADP [inside] + Phosphate [inside] + H+ [inside] + 1-(9Z-octadecenoyl)-2-(9Z,12Z-octadecadienoyl)-sn-glycero-3-phosphocholine [outside]
